Degradation of AXIN

Organism: Homo sapiens
Source: Reactome R-HSA-4641257; GO: positive regulation of canonical Wnt signaling pathway (GO:0090263)

Part of: TCF dependent signaling in response to WNT

AXIN is present in low concentrations in the cell and is considered to be the limiting component of the beta-catenin destruction complex in Xenopus; this may not be the case in mammalian cells, however (Lee et al, 2003; Tan et al, 2012). Cellular levels of AXIN are regulated in part through ubiquitin-mediated turnover. E3 ligases SMURF2 and RNF146 have both been shown to play a role in promoting the degradation of AXIN by the 26S proteasome (Kim and Jho, 2010; Callow et al, 2011; Zhang et al, 2011).
References, PMID: 20858899, 21478859, 21799911, 14551908, 22363759

Steps in order:

(1) Tankyrase binds AXIN
Several recent chemical screens have identified inhibitors of the poly-ADP ribosylation enzymes tankyrase (TNKS) 1 and 2 as regulators of WNT signalling (Huang et al, 2009; Chen et al, 2009; Waaler et al, 2012). Endogenous TNKS1 and 2 associate with AXIN2 in SW480 cells as assessed by co-immunoprecipitation. Both AXIN1 and AXIN2 interact strongly with TNKS1/2 by two-hybrid, and deletion analysis shows that amino acids 19-30 of AXIN1 are necessary and sufficient for binding to TNKS1. This region, termed the tankyrase-binding-domain (TBD) is necessary and sufficient for the interaction in GST-pulldown and co-immunoprecipitation studies (Huang et al, 2009).
TNKS1/2 + AXIN => AXIN:TNKS
Compartment: cytosol
Where:
  TNKS1/2 = any of TNKS2, TNKS
  AXIN = any of AXIN1, AXIN2
  AXIN:TNKS = complex of TNKS1/2, AXIN
References, PMID: 19759537, 19125156, 22440753
Follows, from another pathway: TCF/LEF:CTNNB1 promote transcription of AXIN2 (in Binding of TCF/LEF:CTNNB1 to target gene promoters)
Next: step 2

(2) Tankyrase ADP-ribosylates AXIN
TNKS1 and 2 function redundantly to control AXIN protein levels through the addition of poly-ADP-ribosyl groups (PARSylation), which may lead to subsequent ubiquitination and degradation by the proteasome. In HEK293, SW480 and breast cancer cell lines, depletion of TNKS1 and 2 increases the protein levels of AXIN1 and AXIN2 resulting in increased beta-catenin phosphorylation, decreased beta-catenin abundance and decreased expression of WNT targets and WNT-responsive reporters (Huang et al, 2009; Callow et al, 2011; Waaler et al, 2012; Bao et al, 2012). In vitro, TNKS2 catalyzes the addition of ADP-ribosyl groups to the TBD fragment of AXIN1, while in vivo, both exogenous GST-AXIN1 and endogenous AXIN1 are PARSylated in a TNKS-dependent manner (Huang et al, 2009; Callow et al, 2011; Zhang et al, 2011). PARSylation is likely required for the subsequent proteasome-mediated degradation of AXIN, as the increase in levels of polyubiquitinated AXIN1 and 2 seen upon treatment of cells with the proteasome inhibitor MG132 is lost if cells are simultaneously treated with an inhibitor of TNKS1 and 2 (Huang et al, 2009). Although in this reaction, TNKS is shown PARSylating unbound AXIN, it is likely that this regulation occurs at the level of the destruction complex. Also not shown in this reaction is the ability of TNKS to catalyze autoPARSylation reactions, which ultimately lead to its own degradation (Yeh et al, 2006; Huang et al, 2009; Zhang et al, 2011).
AXIN:TNKS + NAD => NAM + RibC-AXIN:TNKS
Compartment: cytosol
Enzyme or catalyst: AXIN:TNKS, NAD+ poly-ADP-ribosyltransferase activity (active unit: TNKS1/2) (EC 2.4.2.30)
Where:
  NAM = nicotinamide
  RibC-AXIN:TNKS = complex of RibC-AXIN, TNKS1/2
  RibC-AXIN = any of RibC-AXIN1, RibC-AXIN2
  RibC-AXIN1: with adenosine diphosphoribosyl (ADP-ribosyl) modified residue
  RibC-AXIN2: with adenosine diphosphoribosyl (ADP-ribosyl) modified residue
References, PMID: 19759537, 21478859, 23144924, 21799911, 22440753, 16884355
Next: step 3

(3) RNF146 binds RibC-AXIN:TNKS complex
RNF146 is an E3 RING ubiquitin ligase that was identified as a positive regulator of WNT signalling (Callow et al, 2011; Zhang et al, 2011). Depletion of RNF146 increases the levels of AXIN and decreases expression of WNT target genes and WNT-responsive reporters in a WNT-independent manner (Zhang et al, 2011; Callow et al, 2011). RNF146 binds directly to poly-ADP-ribose groups through its WWE domain and ubiquitinates substrates in a tankyrase-dependent manner (Zhang et al, 2011). AXIN, Tankyrase and RNF146 are thought to exist in a complex (Callow et al, 2011) and RNF146 mediates the tankyrase-dependent ubiquitination of all three proteins to promote their degradation (Callow et al, 2011; Zhang et al, 2011). In this reaction, only the targeted degradation of AXIN is depicted.
RibC-AXIN:TNKS + RNF146 => RibC-AXIN:TNKS:RNF146
Compartment: cytosol
Where:
  RibC-AXIN:TNKS:RNF146 = complex of RibC-AXIN:TNKS, RNF146
References, PMID: 21478859, 21799911
Next: step 4

(4) RNF146 ubiquitinates ADP-ribosylated AXIN
RNF146 has in vitro and in vivo ubiquitination activity against AXIN, Tankyrase and itself (Callow et al, 2011; Zhang et al, 2011).
RibC-AXIN:TNKS:RNF146 + ubiquitin => Ub-RibC-AXIN:TNKS:RNF146
Compartment: cytosol
Enzyme or catalyst: RibC-AXIN:TNKS:RNF146, ubiquitin protein ligase activity (active unit: RNF146) (EC 2.3.2.-)
Where:
  ubiquitin = any of RPS27A(1-76), UBA52(1-76), UBB(1-76), UBB(77-152), UBB(153-228), UBC(1-76), UBC(77-152), UBC(153-228), UBC(229-304), UBC(305-380), UBC(381-456), UBC(457-532), UBC(533-608), UBC(609-684)
  Ub-RibC-AXIN:TNKS:RNF146 = complex of TNKS1/2, RNF146, Ub-RibC-AXIN
  Ub-RibC-AXIN = any of Ub-RibC-AXIN1, Ub-RibC-AXIN2
  Ub-RibC-AXIN1: with adenosine diphosphoribosyl (ADP-ribosyl) modified residue, ubiquitinylated lysine
  Ub-RibC-AXIN2: with adenosine diphosphoribosyl (ADP-ribosyl) modified residue, ubiquitinylated lysine
References, PMID: 21478859, 21799911
Next: step 5
Leads on, in another pathway, to: USP34 deubiquitinates AXIN1,AXIN2 (in Ub-specific processing proteases)

(5) Ub-RibC-AXIN is degraded by the proteasome
In the presence of the proteasome inhibitor MG132, polyubiquitinated forms of AXIN accumulate (Huang et al, 2009; Zhang et al, 2011; Callow et al, 2011). This effect is abrogated by co-treatment of cells with both MG132 and inhibitors of tankyrase activity, suggesting that both PARSylation and ubiquitination are required for AXIN degradation (Huang et al, 2009).
Ub-RibC-AXIN:TNKS:RNF146 => TNKS1/2 + RNF146 + ubiquitin
Compartment: cytosol
Enzyme or catalyst: 26S proteasome, endopeptidase activity
Where:
  26S proteasome = complex of 20S CP, 19S regulatory particle
  20S CP = complex of 2 20S CP inner ring, 2 20S CP outer ring
  20S CP inner ring = complex of PSMB3, PSMB7, PSMB5, PSMB6, PSMB4, PSMB2, PSMB1
  20S CP outer ring = complex of PSMA6, PSMA3, PSMA7, PSMA1, PSMA5, PSMA2, PSMA4
  19S regulatory particle = complex of 19S RP lid, 19S RP base
  19S RP lid = complex of PSMD8, LP2
  LP2 = complex of 19S RP Lid Module 1, 19S RP LP3
  19S RP Lid Module 1 = complex of PSMD11, RPN8:RPN5:RPN9:RPN11
  RPN8:RPN5:RPN9:RPN11 = complex of PSMD14, PSMD7, PSMD12, PSMD13
  19S RP LP3 = complex of PSMD6, PSMD3, SEM1
  19S RP base = complex of ADRM1, PSMD1, RPT5:RPT4, PSMC2:PSMC1:PSMD2, RPT3:RPT6
  RPT5:RPT4 = complex of PSMC6, PSMC3
  PSMC2:PSMC1:PSMD2 = complex of RPT1:RPT2, PSMD2
  RPT1:RPT2 = complex of PSMC1, PSMC2
  RPT3:RPT6 = complex of PSMC5, PSMC4
References, PMID: 19759537, 21478859, 21799911

(6) SMURF2 binds AXIN
SMURF2 is an E3 ubiquitin ligase for AXIN and promotes its ubiquitin-mediated degradation. Ectopic SMURF2 immunoprecipitates both exogenously expressed and endogenous AXIN. AXIN is polyubiquitinated by SMURF2 at lysine 505 both in vitro and in vivo (Kim and Jho, 2012).
SMURF2 + AXIN => AXIN:SMURF2
Compartment: cytosol
Where:
  AXIN:SMURF2 = complex of SMURF2, AXIN
References, PMID: 20858899
Follows, from another pathway: TCF/LEF:CTNNB1 promote transcription of AXIN2 (in Binding of TCF/LEF:CTNNB1 to target gene promoters)
Next: step 7

(7) AXIN is ubiquitinated by SMURF2
SMURF2 has been shown to ubiquitinate AXIN at lysine 505 both in vitro and in vivo in a manner that depends on the interaction between the two proteins (Kim and Jho, 2012).
AXIN:SMURF2 + ubiquitin => ub-AXIN:SMURF2
Compartment: cytosol
Enzyme or catalyst: AXIN:SMURF2, ubiquitin protein ligase activity (active unit: SMURF2) (EC 2.3.2.-)
Where:
  ub-AXIN:SMURF2 = complex of SMURF2, ub-AXIN
  ub-AXIN = any of ub-AXIN1, ub-AXIN2
  ub-AXIN1: with ubiquitinylated lysine at 505
  ub-AXIN2: with ubiquitinylated lysine at 505
References, PMID: 20858899
Next: step 8

(8) Ubiquitinated AXIN is degraded by the proteasome
After ubiquitination by SMURF2, AXIN is degraded by the proteasome.
ub-AXIN:SMURF2 => SMURF2 + ubiquitin
Compartment: cytosol
Enzyme or catalyst: 26S proteasome, endopeptidase activity
References, PMID: 20858899

Participating genes (42): ADRM1, AXIN1, AXIN2, PSMA1, PSMA2, PSMA3, PSMA4, PSMA5, PSMA6, PSMA7, PSMB1, PSMB2, PSMB3, PSMB4, PSMB5, PSMB6, PSMB7, PSMC1, PSMC2, PSMC3, PSMC4, PSMC5, PSMC6, PSMD1, PSMD11, PSMD12, PSMD13, PSMD14, PSMD2, PSMD3, PSMD6, PSMD7, PSMD8, RNF146, RPS27A, SEM1, SMURF2, TNKS, TNKS2, UBA52, UBB, UBC